Vmn1r84: innate immunity interactions
Curated in InnateDB. Organism: Mus musculus.

Vmn1r84 interacts with Irf8 (physical association; Vmn1r84 dna). chromatin immunoprecipitation array, macrophage, ascites, PMID 21731497